Organism: Rattus norvegicus (Rat)

Member: Fructose-bisphosphate aldolase B, gene Aldob, UniProt P00884, EC 4.1.2.13
  beta-D-fructose 1,6-bisphosphate <=> D-glyceraldehyde 3-phosphate + dihydroxyacetone phosphate [RHEA:14729]
  beta-D-fructose 1-phosphate <=> D-glyceraldehyde + dihydroxyacetone phosphate [RHEA:30851]
  Location: Cytoplasm, cytosol. Cytoplasm, cytoskeleton, microtubule organizing center, centrosome, centriolar satellite
  Evidence for the pathway: by similarity
Member: Fructose-1,6-bisphosphatase 1, gene Fbp1, UniProt P19112, EC 3.1.3.11
  beta-D-fructose 1,6-bisphosphate + H2O = beta-D-fructose 6-phosphate + phosphate [RHEA:11064] PMID:1313010
  Cofactors: Mg(2+)
  Regulation: Subject to complex allosteric regulation. The enzyme can assume an active R-state, or an inactive T-state. Intermediate conformations may exist. AMP acts as an allosteric inhibitor. AMP binding affects the turnover of bound substrate and not the affinity for substrate. Fructose 2,6-bisphosphate acts as a competitive inhibitor. Fructose 2,6-bisphosphate and AMP have synergistic effects.
  Function: Catalyzes the hydrolysis of fructose 1,6-bisphosphate to fructose 6-phosphate in the presence of divalent cations, acting as a rate-limiting enzyme in gluconeogenesis. Plays a role in regulating glucose sensing and insulin secretion of pancreatic beta-cells. Appears to modulate glycerol gluconeogenesis in liver. Important regulator of appetite and adiposity; increased expression of the protein in liver after nutrient excess increases circulating satiety hormones and reduces appetite-stimulating neuropeptides and thus seems to provide a feedback mechanism to limit weight gain.
Member: Fructose-1,6-bisphosphatase isozyme 2, gene Fbp2, UniProt Q9Z1N1, EC 3.1.3.11
  beta-D-fructose 1,6-bisphosphate + H2O = beta-D-fructose 6-phosphate + phosphate [RHEA:11064]
  Cofactors: Mg(2+)
  Regulation: Subject to complex allosteric regulation. The enzyme can assume an active R-state, or an inactive T-state. Intermediate conformations may exist. AMP acts as an allosteric inhibitor. Fructose 2,6-bisphosphate acts as a competitive inhibitor. Strongly inhibited by Ca(2+) (By similarity).
  Location: Cell junction. Cytoplasm. Nucleus. Cytoplasm, myofibril, sarcomere, Z line
  Function: Catalyzes the hydrolysis of fructose 1,6-bisphosphate to fructose 6-phosphate in the presence of divalent cations and probably participates in glycogen synthesis from carbohydrate precursors, such as lactate.
Member: Glucose-6-phosphatase catalytic subunit 1, gene G6pc1, UniProt P43428, EC 3.1.3.9
  D-glucose 6-phosphate + H2O = D-glucose + phosphate [RHEA:16689]
  Location: Endoplasmic reticulum membrane; Multi-pass membrane protein
  Evidence for the pathway: by similarity
Member: Glucose-6-phosphatase 3, gene G6pc3, UniProt Q6AZ83, EC 3.1.3.9
  D-glucose 6-phosphate + H2O = D-glucose + phosphate [RHEA:16689]
  Regulation: Inhibited by vanadate.
  Location: Endoplasmic reticulum membrane; Multi-pass membrane protein
  Function: Hydrolyzes glucose-6-phosphate to glucose in the endoplasmic reticulum. May form with the glucose-6-phosphate transporter (SLC37A4/G6PT) a ubiquitously expressed complex responsible for glucose production through glycogenolysis and gluconeogenesis. Probably required for normal neutrophil function (By similarity).
Member: Pyruvate carboxylase, mitochondrial, gene Pc, UniProt P52873, EC 6.4.1.1
  hydrogencarbonate + pyruvate + ATP => oxaloacetate + ADP + phosphate + H(+) [RHEA:20844]
  Cofactors: biotin, Mn(2+)
  Location: Mitochondrion matrix
  Function: Pyruvate carboxylase catalyzes a 2-step reaction, involving the ATP-dependent carboxylation of the covalently attached biotin in the first step and the transfer of the carboxyl group to pyruvate in the second. Catalyzes in a tissue specific manner, the initial reactions of glucose (liver, kidney) and lipid (adipose tissue, liver, brain) synthesis from pyruvate.
  Evidence for the pathway: by similarity
Member: Phosphoenolpyruvate carboxykinase, cytosolic [GTP], gene Pck1, UniProt P07379, EC 4.1.1.32, 2.7.11.-
  oxaloacetate + GTP <=> phosphoenolpyruvate + GDP + CO2 [RHEA:10388] PMID:26322521, PMID:26709450, PMID:28345895, PMID:30193097, PMID:31461616
  L-seryl-[protein] + GTP => O-phospho-L-seryl-[protein] + GDP + H(+) [RHEA:64020]
  Cofactors: Mn(2+)
  Regulation: Phosphoenolpyruvate carboxykinase activity is regulated by acetylation and glucose levels (PubMed:30193097). The anaplerotic conversion of phosphoenolpyruvate to oxaloacetate is improved by PCK1 acetylation on Lys-91 (K91ac), Lys-473 (K473ac) and Lys-521 (K521ac) (PubMed:30193097). High glucose concentrations favor PCK1 anaplerotic activity by triggering acetylation on Lys-91 (K91ac). At low glucose levels, SIRT1-mediated deacetylation of Lys-91 promotes the cataplerotic conversion of oxaloacetate to phosphoenolpyruvate (By similarity). Phosphoenolpyruvate carboxykinase activity is inhibited by 3-mercaptopicolinate (PubMed:26322521). Phosphoenolpyruvate carboxykinase activity is inhibited by 3-[(carboxymethyl)thio]picolinate (CMP), which acts as a competitive inhibitor at the oxaloacetate/phosphoenolpyruvate-binding site (PubMed:31461616). Phosphorylation at Ser-90 reduces the binding affinity to oxaloacetate and converts the enzyme into an atypical protein kinase using GTP as donor (By similarity).
  Location: Cytoplasm, cytosol. Endoplasmic reticulum
  Evidence for the pathway: experimental (PMID:30193097)
Member: L-serine dehydratase/L-threonine deaminase, gene Sds, UniProt P09367, EC 4.3.1.17, 4.3.1.19
  L-serine = pyruvate + NH4(+) [RHEA:19169] PMID:15618015, PMID:7581747
  L-threonine = 2-oxobutanoate + NH4(+) [RHEA:22108] PMID:15618015, PMID:7581747
  Cofactors: pyridoxal 5'-phosphate
  Location: Cytoplasm
Member: Triosephosphate isomerase, gene Tpi1, UniProt P48500, EC 5.3.1.1, 4.2.3.3
  dihydroxyacetone phosphate = methylglyoxal + phosphate [RHEA:17937]
  D-glyceraldehyde 3-phosphate <=> dihydroxyacetone phosphate [RHEA:18585]
  Location: Cytoplasm
  Evidence for the pathway: by sequence model

Pathway: gluconeogenesis (carbohydrate biosynthesis) in Rattus norvegicus (Rat).
